A KEGG ortholog group

This ortholog is transmembrane protein 174.
KEGG ortholog K28859
Symbol: TMEM174

## Genes in model organisms
  Homo sapiens (human): TMEM174
  Rattus norvegicus (rat): Tmem174
